Reaction: PMF (MNXM01) [side 1] + Isolecyl-Aspartate (MNXM744756) [side 1] = PMF (MNXM01) [side 2] + Isolecyl-Aspartate (MNXM744756) [side 2]
Mass and charge balanced. Transport between compartments.
Compounds:
- PMF (MNXM01; mnx:PMF), H, charge 1, SMILES [H+]
- Isolecyl-Aspartate (MNXM744756; biggM:ileasp), C10H17N2O5, charge -1, SMILES CCC(C)[C@@H](N)C(=O)N[C@@H](CC(=O)[O-])C(=O)O

The same reaction in each source database:
- BiGG: H+ [cytosol] + Isolecyl-Aspartate [cytosol] = H+ [extracellular] + Isolecyl-Aspartate [extracellular]
- VMH: h [extracellular] + Isolecyl-Aspartate [extracellular] => h [cytosol] + Isolecyl-Aspartate [cytosol]

Names: Transport of IleAsp, Extracellular

Source identifiers: BiGG ILEASPt, VMH ILEASPt
MetaNetX MNXR158986
